EC 3.1.3.48: protein-tyrosine-phosphatase (BRENDA) (part 5 of 26)
Reaction: [a protein]-tyrosine phosphate + H2O = [a protein]-tyrosine + phosphate
Inhibitors (-) in Homo sapiens: H3VO4 [Boivin 1986, Roome 1988, Tonks 1988a, Waheed 1988, Foulkes 1983, Lau 1989, Cui 1996, Sorio 1995, Dechert 1984, Hoppe 1994, Harder 1994, Tonks 1990]; molybdate [Boivin 1986, Roome 1988, Tonks 1988a, Waheed 1988, Clari 1986, Dechert 1984, Hoppe 1994, Harder 1994, Tonks 1990]; spermidine [Boivin 1986]; unaffected by EDTA [Roome 1988]; Zn2+ [Roome 1988, Tonks 1988a, Waheed 1988, Clari 1986, Zhao 1994, Brautigan 1981, Foulkes 1983, Lau 1989, Sorio 1995, Daum 1991]; diphosphate [Tonks 1988a]; heparin [Tonks 1988a, Zhao 1994, Dechert 1984, Hoppe 1994, Harder 1994, Daum 1991, Tonks 1990]; DNA [Waheed 1988]; L-Tartrate (weak) [Waheed 1988]; NaF (weak) [Waheed 1988]; tungstate [Waheed 1988]; Ca2+ [Clari 1986, Harder 1994]; Mg2+ [Clari 1986, Harder 1994]; Mn2+ [Clari 1986, Harder 1994]; H3VO4 (slight effect) [Zhao 1994]; NaF [Brautigan 1981]; NaF (slight inhibition) [Dechert 1984]; Phenylarsine oxide [Dechert 1984]; poly(Glu-Tyr) [Hoppe 1994, Harder 1994, Tonks 1990]; spermine (2.0-20 mM) [Harder 1994]; N-benzoyl-L-glutamyl-[4-phosphono(difluoromethyl)]-L-phenylalanineamide (i.e. BzN-EJJ-amide, 50% inhibition at 4 nM) [Romsicki 2003a]; NaCl (increase in Km-value with increase of ionic strength, 10-fold increase of Km-value from 0 to 200 mM NaCl) [Romsicki 2003a]; 2-(oxalyl-amino)-4,5,6,7-tetrahydro-thieno[2,3-c]pyridine-3-carboxylic acid [Pedersen 2004]; 2-(oxalyl-amino)-4,5,6,7-tetrahydrobenzo[b]thiophene-3-carboxylic acid [Pedersen 2004]; 3-[oxalyl-amino]naphthalene-2-carboxylic acid [Pedersen 2004]; H2O2 (inactivation, phosphate protects, mechanism, overview) [Raugei 2002]; NO (inactivation, phosphate protects) [Raugei 2002]; phosphate (competitive) [Raugei 2002]; overview on recently developed inhibitors [Zhang 2001]; 2-(oxalyl-amino)-4,7-dihydro-5H-thieno[2,3-c]thiopyran-3-carboxylic acid [Peters 2000]; NaCl (inhibits activity with 4-nitrophenyl phosphate) [Qi 2002]; Sodium vanadate (1 mM, 60-80% inhibition) [Qi 2002]; 1-ethyl-6-methyl-3-phenyl-1H-pyrimido(5,4-e)(1,2,4)triazine-5,7-dione (covalent mode of action) [Welte 2005]; 2,2-dioxo-2,3-dihydro-2-OMEGA-16-benzo (1,2,3)oxathiazole-6-carboxylic acid (5-phenylsulfanyl-1H-benzoimidazol-2-ylmethyl)-amide (competitive, noncovalent mode of action) [Welte 2005]; ((1E)-2-nitroprop-1-en-1-yl)benzene (50% inhibition at 0.023 mM in absence of 2-mercaptoethanol, at 0.515 mM in presence of 1 mM 2-mercaptoethanol) [Park 2004]; ((E)-2-nitrovinyl)benzene (i.e. trans-beta-nitrostyrene, slow-binding inhibitor, acting as a pY mimetic and binding to the enzyme active site to form an initial noncovalent E*I complex, followed by nucleophilic attack on the nitrostyrene nitro group by C215 of enzyme to form a reversible, covalent adduct. 50% inhibition at 0.0025 mM in absence of 2-mercaptoethanol, at 0.4 mM in presence of 1 mM 2-mercaptoethanol) [Park 2004]
Inhibitors (-) in Homo sapiens: 1,3-difluoro-2-[(E)-2-nitroethenyl]benzene (50% inhibition at 0.0048 mM in absence of 2-mercaptoethanol, at 0.34 mM in presence of 1 mM 2-mercaptoethanol) [Park 2004]; 1-methoxy-4-((E)-2-nitrovinyl)benzene (50% inhibition at 0.0045 mM in absence of 2-mercaptoethanol, at 0.27 mM in presence of 1 mM 2-mercaptoethanol) [Park 2004]; 1-methyl-4-((E)-2-nitrovinyl)benzene (50% inhibition at 0.003 mM in absence of 2-mercaptoethanol, at 0.225 mM in presence of 1 mM 2-mercaptoethanol) [Park 2004]; 2,4-dimethoxy-1-((E)-2-nitrovinyl)benzene (50% inhibition at 0.028 mM in absence of 2-mercaptoethanol, at 0.390 mM in presence of 1 mM 2-mercaptoethanol) [Park 2004]; 4-((E)-2-nitrovinyl)benzoic acid (50% inhibition at 0.0027 mM in absence of 2-mercaptoethanol, at 0.425 mM in presence of 1 mM 2-mercaptoethanol) [Park 2004]; N-((4-((E)-2-nitroethenyl)phenyl)carbonyl)glycyl-L-alpha-glutamyl-L-glutamic acid (50% inhibition at 0.0014 mM in absence of 2-mercaptoethanol, at 0.275 mM in presence of 1 mM 2-mercaptoethanol) [Park 2004]; N-((4-(difluoro(phosphono)methyl)phenyl)acetyl)-L-a-aspartyl-4-(difluoro(phosphono)methyl)-L-phenylalaninamide (inhibition of enzyme increases caveolin-1 phosphorylation) [Lee 2006]; 4-oxo-4H-chromene-3-carbaldehyde (50% inhibition at 0.073 mM, irreversible, selective for isoform PTP1B over other human protein tyrosine phosphatases) [Shim 2005]; 4-oxo-6,8-diphenyl-4H-chromene-3-carbaldehyde (50% inhibition at 0.0033 mM, irreversible, selective for isoform PTP1B over other human protein tyrosine phosphatases, 50% inhibition of isoform LAR above 1 mM) [Shim 2005]; 4-oxo-6-(2-phenyl-1-benzothien-3-yl)-4H-chromene-3-carbaldehyde (50% inhibition at 0.0062 mM, irreversible, selective for isoform PTP1B over other human protein tyrosine phosphatases) [Shim 2005]; 4-oxo-6-phenyl-4H-chromene-3-carbaldehyde (50% inhibition at 0.014 mM, irreversible, selective for isoform PTP1B over other human protein tyrosine phosphatases) [Shim 2005]; 4-oxo-8-phenyl-4H-chromene-3-carbaldehyde (50% inhibition at 0.016 mM, irreversible, selective for isoform PTP1B over other human protein tyrosine phosphatases) [Shim 2005]; 6,8-dibenzyl-4-oxo-4H-chromene-3-carbaldehyde (50% inhibition at 0.013 mM, irreversible, selective for isoform PTP1B over other human protein tyrosine phosphatases) [Shim 2005]; 6-((2-benzyl-1-benzothien-3-yl)methyl)-4-oxo-4H-chromene-3-carbaldehyde (50% inhibition at 0.0032 mM, irreversible, selective for isoform PTP1B over other human protein tyrosine phosphatases, 50% inhibition of isoform LAR above 1 mM) [Shim 2005]
Inhibitors (-) in Homo sapiens: 6-((E)-1,2-diphenylvinyl)-4-oxo-4H-chromene-3-carbaldehyde (50% inhibition at 0.0097 mM, irreversible, selective for isoform PTP1B over other human protein tyrosine phosphatases) [Shim 2005]; 6-(1-benzothien-2-ylmethyl)-4-oxo-4H-chromene-3-carbaldehyde (50% inhibition at 0.006 mM, irreversible, selective for isoform PTP1B over other human protein tyrosine phosphatases) [Shim 2005]; 6-(1-benzothien-3-yl)-4-oxo-4H-chromene-3-carbaldehyde (50% inhibition at 0.0077 mM, irreversible, selective for isoform PTP1B over other human protein tyrosine phosphatases) [Shim 2005]; 6-(1-benzothien-3-ylmethyl)-4-oxo-4H-chromene-3-carbaldehyde (50% inhibition at 0.06 mM, irreversible, selective for isoform PTP1B over other human protein tyrosine phosphatases) [Shim 2005]; 6-(10-bromo-9-anthryl)-4-oxo-4H-chromene-3-carbaldehyde (50% inhibition at 0.0025 mM, irreversible, selective for isoform PTP1B over other human protein tyrosine phosphatases, 50% inhibition of isoform LAR at 0.57 mM) [Shim 2005]; 6-(4-((2-benzyl-1-benzothiophen-3-yl)methyl)phenyl)-4-oxo-4H-chromene-3-carbaldehyde (50% inhibition at 0.0011 mM, irreversible, selective for isoform PTP1B over other human protein tyrosine phosphatases, 50% inhibition of isoform LAR above 1 mM) [Shim 2005]; 6-(4-((2-benzyl-1-benzothiophen-3-yl)methyl)phenyl)-4-oxo-8-phenyl-4H-chromene-3-carbaldehyde (50% inhibition at 0.001 mM, irreversible, selective for isoform PTP1B over other human protein tyrosine phosphatases, 50% inhibition of isoform LAR at 0.52 mM) [Shim 2005]; 6-(9-anthryl)-4-oxo-4H-chromene-3-carbaldehyde (50% inhibition at 0.0071 mM, irreversible, selective for isoform PTP1B over other human protein tyrosine phosphatases) [Shim 2005]; 6-benzyl-4-oxo-4H-chromene-3-carbaldehyde (50% inhibition at 0.036 mM, irreversible, selective for isoform PTP1B over other human protein tyrosine phosphatases) [Shim 2005]; 6-biphenyl-4-yl-4-oxo-4H-chromene-3-carbaldehyde (50% inhibition at 0.0043 mM, irreversible, selective for isoform PTP1B over other human protein tyrosine phosphatases) [Shim 2005]; 6-biphenyl-4-yl-4-oxo-8-phenyl-4H-chromene-3-carbaldehyde (50% inhibition at 0.002 mM, irreversible, selective for isoform PTP1B over other human protein tyrosine phosphatases, 50% inhibition of isoform LAR above 1 mM) [Shim 2005]; 6-bromo-4-oxo-4H-chromene-3-carbaldehyde (50% inhibition at 0.020 mM, irreversible, selective for isoform PTP1B over other human protein tyrosine phosphatases) [Shim 2005]; 6-dibenzo(b,d)thien-1-yl-4-oxo-4H-chromene-3-carbaldehyde (50% inhibition at 0.0076 mM, irreversible, selective for isoform PTP1B over other human protein tyrosine phosphatases) [Shim 2005]
Inhibitors (-) in Homo sapiens: 6-dibenzo(b,d)thien-4-yl-4-oxo-4H-chromene-3-carbaldehyde (50% inhibition at 0.011 mM, irreversible, selective for isoform PTP1B over other human protein tyrosine phosphatases) [Shim 2005]; 8-benzyl-4-oxo-4H-chromene-3-carbaldehyde (50% inhibition at 0.018 mM, irreversible, selective for isoform PTP1B over other human protein tyrosine phosphatases) [Shim 2005]; 8-bromo-4-oxo-6-(2-phenyl-1-benzothien-3-yl)-4H-chromene-3-carbaldehyde (50% inhibition at 0.0078 mM, irreversible, selective for isoform PTP1B over other human protein tyrosine phosphatases) [Shim 2005]; 8-bromo-6-(10-bromo-9-anthryl)-4-oxo-4H-chromene-3-carbaldehyde (50% inhibition at 0.011 mM, irreversible, selective for isoform PTP1B over other human protein tyrosine phosphatases) [Shim 2005]; 8-bromo-6-(2-bromo-1-benzothien-3-yl)-4-oxo-4H-chromene-3-carbaldehyde (50% inhibition at 0.0082 mM, irreversible, selective for isoform PTP1B over other human protein tyrosine phosphatases) [Shim 2005]; 8-bromo-6-dibenzo(b,d)thien-1-yl-4-oxo-4H-chromene-3-carbaldehyde (50% inhibition at 0.010 mM, irreversible, selective for isoform PTP1B over other human protein tyrosine phosphatases) [Shim 2005]; 8-bromo-6-dibenzo(b,d)thien-4-yl-4-oxo-4H-chromene-3-carbaldehyde (50% inhibition at 0.016 mM, irreversible, selective for isoform PTP1B over other human protein tyrosine phosphatases) [Shim 2005]; 3-(1-carboxy-ethoxy)-6-chloro-benzo(b)-thiophene-2-carboxylic acid [Moretto 2006]; 3-(carboxy-fluoro-methoxy)-6-chloro-benzo(b)thiophene-2-carboxylic acid [Moretto 2006]; 3-(carboxymethoxy)-2-naphthoic acid [Moretto 2006]; 3-(carboxymethoxy)-5-((cyclohexylmethyl)-amino)thieno(3,2-b)(1)benzothiophene-2-carboxylic acid [Moretto 2006]; 3-(carboxymethoxy)-5-(cyclohexylamino)-thieno(3,2-b)(1)benzothiophene-2-carboxylic acid [Moretto 2006]; 3-(carboxymethoxy)-5-chlorothieno(3,2-b)(1)benzothiophene-2-carboxylic acid [Moretto 2006]; 3-(carboxymethoxy)-6-((1-(ethylsulfonyl)-piperidin-4-yl)amino)thieno(3,2-b)(1)benzothiophene-2-carboxylic acid [Moretto 2006]; 3-(carboxymethoxy)-6-((cyclohexylmethyl)-amino)thieno(3,2-b)(1)benzothiophene-2-carboxylic acid [Moretto 2006]; 3-(carboxymethoxy)-6-(cyclohexylamino)-thieno(3,2-b)(1)benzothiophene-2-carboxylic acid [Moretto 2006]; 3-(carboxymethoxy)-6-(tetrahydro-2H-pyran-4-ylamino)thieno(3,2-b)(1)benzothiophene-2-carboxylic acid [Moretto 2006]; 3-(carboxymethoxy)-6-chlorothieno(3,2-b)(1)benzothiophene-2-carboxylic acid [Moretto 2006]; 3-(carboxymethoxy)-6-methylthieno(3,2-c)pyridine-2-carboxylic acid [Moretto 2006]
Inhibitors (-) in Homo sapiens: 3-(carboxymethoxy)benzo(b)thiophene-2-carboxylic acid [Moretto 2006]; 3-(carboxymethoxy)furo(2,3-b)pyridine-2-carboxylic acid [Moretto 2006]; 3-(carboxymethoxy)thieno(2,3-b)pyridine-2-carboxylic acid (reversible, competitive) [Moretto 2006]; 3-(carboxymethoxy)thieno(3,2-b)(1)benzo-thiophene-2-carboxylic acid [Moretto 2006]; 3-(carboxymethoxy)thieno(3,2-b)pyridine-2-carboxylic acid [Moretto 2006]; 3-(carboxymethoxy)thieno(3,2-b)thiophene-2-carboxylic acid [Moretto 2006]; 3-carboxymethoxy-6-(4-hydroxyphenyl)-benzo(b)-thiophene-2-carboxylic acid [Moretto 2006]; 3-carboxymethoxy-6-(5-methyl-1-phenyl-1H-pyrazol-3-ylcarbamoyl)-benzo(b)thiophene-2-carboxylic acid [Moretto 2006]; 3-carboxymethoxy-6-chloro-benzo(b)-thiophene-2-carboxylic acid [Moretto 2006]; 3-carboxymethoxy-6-phenylbenzo(b)-thiophene-2-carboxylic acid [Moretto 2006]; 3-carboxymethoxy-6-thiophen-2-yl-benzo(b)-thiophene-2-carboxylic acid [Moretto 2006]; 3-carboxymethoxy-7-chloro-benzo(b)-thiophene-2-carboxylic acid [Moretto 2006]; 3-carboxymethoxy-7-methyl-benzo(b)-thiophene-2-carboxylic acid [Moretto 2006]; 3-carboxymethoxy-naphtho(1,2-b)thiophene-2-carboxylic acid [Moretto 2006]; 3-carboxymethoxy-thieno(3,2-c)quinoline-2-carboxylic acid [Moretto 2006]; 6-((1-(benzylsulfonyl)piperidin-4-yl)amino)-3-(carboxymethoxy)thieno(3,2-b)(1)benzothiophene-2-carboxylic acid [Moretto 2006]; 6-bromo-3-carboxymethoxy-benzo(b)-thiophene-2-carboxylic acid [Moretto 2006]; acid [Moretto 2006]; 16alphaH,17-isovaleryloxy-ent-kauran-19-oic acid (diterpenoid isolated from Acanthopanax koreanum, 50% inhibition at 0.007 mM, noncompetitive) [Na 2006a]; acanthoic acid (diterpenoid isolated from Acanthopanax koreanum, 50% inhibition at 0.024 mM) [Na 2006a]; ent-kaur-16-en-19-oic acid (diterpenoid isolated from Acanthopanax koreanum, 50% inhibition at 0.020 mM) [Na 2006a]; disodium 4-(((4-methyl-3-(((3-(((3-((2-methyl-5-((4-sulfonatophenyl)carbamoyl)phenyl)carbamoyl)phenyl)carbamoyl)amino)phenyl)carbonyl)amino)phenyl)carbonyl)amino)benzenesulfonate (suramin-derivative, 50% inhibition of PTP1B at 0.010 mM, reversible and competitive. Not inhibitory to PTPalpha or LAR) [McCain 2004]; disodium hydrogen (3-(((4-(((4-((3-(hydroxyphosphinato)phenyl)carbamoyl)phenyl)carbamoyl)amino)phenyl)carbonyl)amino)phenyl)phosphonate (suramin-derivative, 50% inhibition of PTP1B at 0.0096 mM, reversible and competitive. Not inhibitory to PTPalpha or LAR) [McCain 2004]; hexasodium 8,8'-(((2E)-1,4-dioxobut-2-ene-1,4-diyl)bis(iminobenzene-3,1-diylcarbonylimino(4-methylbenzene-3,1-diyl)carbonylimino))dinaphthalene-1,3,5-trisulfonate (suramin-derivative, 50% inhibition of PTP1B at 0.005 mM, reversible and competitive. Not inhibitory to PTPalpha or LAR) [McCain 2004]
Inhibitors (-) in Homo sapiens: hexasodium 8,8'-(benzene-1,3-diylbis(carbonyliminobenzene-3,1-diylcarbonylimino(4-methylbenzene-3,1-diyl)carbonylimino))dinaphthalene-1,3,5-trisulfonate (suramin-derivative, 50% inhibition of PTP1B at 0.0023 mM, reversible and competitive. Not inhibitory to PTPalpha or LAR) [McCain 2004]; hexasodium 8-(((2'-(((3'-((4,6,8-trisulfonatonaphthalen-1-yl)carbamoyl)biphenyl-2-yl)carbamoyl)amino)biphenyl-4-yl)carbonyl)amino)naphthalene-1,3,5-trisulfonate (suramin-derivative, 50% inhibition of PTP1B at 0.070 mM, reversible and competitive. Not inhibitory to PTPalpha or LAR) [McCain 2004]; hexasodium 8-(((3-methyl-4-(((3-(((3-((2-methyl-4-((4,6,8-trisulfonatonaphthalen-1-yl)carbamoyl)phenyl)carbamoyl)phenyl)carbamoyl)amino)phenyl)carbonyl)amino)phenyl)carbonyl)amino)naphthalene-1,3,5-trisulfonate (suramin-derivative, 50% inhibition of PTP1B at 0.0037 mM, reversible and competitive. Not inhibitory to PTPalpha or LAR) [McCain 2004]; hexasodium 8-(((3-methyl-4-(((4-(((4-((4-((4,6,8-trisulfonatonaphthalen-1-yl)carbamoyl)phenyl)carbamoyl)phenyl)carbamoyl)amino)phenyl)carbonyl)amino)phenyl)carbonyl)amino)naphthalene-1,3,5-trisulfonate (suramin-derivative, 50% inhibition of PTP1B at 0.0021 mM, reversible and competitive. Not inhibitory to PTPalpha or LAR) [McCain 2004]; hexasodium 8-(((4-(((3-(((3-((4-((4,6,8-trisulfonatonaphthalen-1-yl)carbamoyl)phenyl)carbamoyl)phenyl)carbamoyl)amino)phenyl)carbonyl)amino)phenyl)carbonyl)amino)naphthalene-1,3,5-trisulfonate (suramin-derivative, 50% inhibition of PTP1B at 0.0016 mM, reversible and competitive. Not inhibitory to PTPalpha or LAR) [McCain 2004]; hexasodium 8-(((4-(1-methylethyl)-3-(((3-(((3-((2-(1-methylethyl)-5-((4,5,8-trisulfonatonaphthalen-1-yl)carbamoyl)phenyl)carbamoyl)phenyl)carbamoyl)amino)phenyl)carbonyl)amino)phenyl)carbonyl)amino)naphthalene-1,4,5-trisulfonate (suramin-derivative, 50% inhibition of PTP1B at 0.009 mM, reversible and competitive. Not inhibitory to PTPalpha or LAR) [McCain 2004]; hexasodium 8-(((4-ethyl-3-(((3-(((3-((2-ethyl-5-((4,5,8-trisulfonatonaphthalen-1-yl)carbamoyl)phenyl)carbamoyl)phenyl)carbamoyl)amino)phenyl)carbonyl)amino)phenyl)carbonyl)amino)naphthalene-1,4,5-trisulfonate (suramin-derivative, 50% inhibition of PTP1B at 0.009 mM, reversible and competitive. Not inhibitory to PTPalpha or LAR) [McCain 2004]; hexasodium 8-(((4-tert-butyl-3-(((3-(((3-((2-tert-butyl-5-((4,5,8-trisulfonatonaphthalen-1-yl)carbamoyl)phenyl)carbamoyl)phenyl)carbamoyl)amino)phenyl)carbonyl)amino)phenyl)carbonyl)amino)naphthalene-1,4,5-trisulfonate (suramin-derivative, 50% inhibition of PTP1B at 0.007 mM, reversible and competitive. Not inhibitory to PTPalpha or LAR) [McCain 2004]
Inhibitors (-) in Homo sapiens: hexasodium 8-([[2-(3-[[(3-[5-[(4,6,8-trisulfonatonaphthalen-1-yl)carbamoyl]-1H-benzimidazol-2-yl]phenyl)carbamoyl]amino]phenyl)-1H-benzimidazol-5-yl]carbonyl]amino)naphthalene-1,3,5-trisulfonate (suramin-derivative, 50% inhibition of PTP1B at 0.00049 mM, reversible and competitive. Not inhibitory to PTPalpha or LAR) [McCain 2004]; inhibition data for isoforms CD45, Cdc25A, VHR; not inhibitory to PTP1B, CD45: disodium 3-(((4-methyl-3-(((2-methyl-5-((3-sulfonatophenyl)carbamoyl)phenyl)carbamoyl)amino)phenyl)carbonyl)amino)benzenesulfonate [McCain 2004]; N-(3-formylphenyl)-3-(((3-((3-formylphenyl)carbamoyl)phenyl)carbamoyl)amino)benzamide (suramin-derivative, 50% inhibition of PTP1B above 0.1 mM, reversible and competitive. Not inhibitory to PTPalpha, CD45 or LAR) [McCain 2004]; suramin (50% inhibition of PTP1B at 0.011 mM, reversible and competitive. Not inhibitory to PTPalpha or LAR) [McCain 2004]; tetrasodium 2-(((2-(3-(((3-(5-((2,5-disulfonatophenyl)carbamoyl)-1H-benzimidazol-2-yl)phenyl)carbamoyl)amino)phenyl)-1H-benzimidazol-5-yl)carbonyl)amino)benzene-1,4-disulfonate (suramin-derivative, 50% inhibition of PTP1B at 0.00025 mM, reversible and competitive. Not inhibitory to PTPalpha or LAR) [McCain 2004]; tetrasodium 4,4'-(benzene-1,3-diylbis(carbonylimino))dinaphthalene-2,6-disulfonate (suramin-derivative, 50% inhibition of PTP1B above 0.1 mM, reversible and competitive. Not inhibitory to PTPalpha, CD45 or LAR) [McCain 2004]; tetrasodium 4,4'-(benzene-1,3-diylbis(carbonyliminobenzene-4,1-diylcarbonylimino))dinaphthalene-2,6-disulfonate (suramin-derivative, 50% inhibition of PTP1B at 0.08 mM, reversible and competitive. Not inhibitory to PTPalpha or LAR) [McCain 2004]; tetrasodium 4-(((3-(((3,5-bis((4-sulfonatophenyl)carbamoyl)phenyl)carbamoyl)amino)-5-((4-sulfonatophenyl)carbamoyl)phenyl)carbonyl)amino)benzenesulfonate (suramin-derivative, 50% inhibition of PTP1B at 0.0045 mM, reversible and competitive. Not inhibitory to PTPalpha or LAR) [McCain 2004]; tetrasodium 4-(((3-(((5-((4,8-disulfonatonaphthalen-1-yl)carbamoyl)-2-methylphenyl)carbamoyl)amino)-4-methylphenyl)carbonyl)amino)naphthalene-1,5-disulfonate (suramin-derivative, 50% inhibition of PTP1B at 0.070 mM, reversible and competitive. Not inhibitory to PTPalpha or LAR) [McCain 2004]; (5R)-2-((carboxycarbonyl)amino)-5-((1,3-dioxo-1,3-dihydro-2H-isoindol-2-yl)methyl)-4,7-dihydro-5H-thieno(2,3-c)pyran-3-carboxylic acid [Lund 2004]; (5S)-2-((carboxycarbonyl)amino)-5-((1,3-dioxo-1,3-dihydro-2H-isoindol-2-yl)methyl)-4,7-dihydro-5H-thieno(2,3-c)pyran-3-carboxylic acid [Lund 2004]
Inhibitors (-) in Homo sapiens: 2-((carboxycarbonyl)amino)-4,7-dihydro-5H-thieno(2,3-c)pyran-3-carboxylic acid (i.e. OATP) [Lund 2004]; 2-((carboxycarbonyl)amino)-5-((1,3-dioxo-1,3-dihydro-2H-isoindol-2-yl)methyl)-4,7-dihydro-5H-thieno(2,3-c)pyran-3-carboxylic acid [Lund 2004]; 2-((carboxycarbonyl)amino)-5-((4-fluoro-1,3-dioxo-1,3-dihydro-2H-isoindol-2-yl)methyl)-4,7-dihydro-5H-thieno(2,3-c)pyran-3-carboxylic acid [Lund 2004]; 2-((carboxycarbonyl)amino)-5-((4-hydroxy-1,3-dioxo-1,3-dihydro-2H-isoindol-2-yl)methyl)-4,7-dihydro-5H-thieno(2,3-c)pyran-3-carboxylic acid [Lund 2004]; 2-((carboxycarbonyl)amino)-5-((5-hydroxy-1,3-dioxo-1,3-dihydro-2H-isoindol-2-yl)methyl)-4,7-dihydro-5H-thieno(2,3-c)pyran-3-carboxylic acid [Lund 2004]; enzyme is active in unstimulated or thrombin-stimulated platelets. Enzyme is not active in lysate of platelets adherent to fibrinogen [Lin 2004]; 4-(difluoro(phosphono)methyl)-N-pentadecanoyl-L-phenylalanyl-L-a-aspartyl-4-(difluoro(phosphono)methyl)-L-phenylalaninamide [Liang 2005]; 4-(difluoro(phosphono)methyl)-N-pentadecanoyl-L-phenylalanyl-L-alpha-aspartyl-4-(difluoro(phosphono)methyl)-L-phenylalaninamide (dose-dependent increase in Y527 phosphorylation of Src) [Liang 2005]; down-regulation of enzyme activity with small molecule inhibitors suppresses cell spreading and migration to fibronectin, increases Y527 phosphorylation in Src, and decreases phosphorylation of focal adhesion kinase, p130 Crk-associated substrate, and extracellular signal-regulated kinase 1/2 [Liang 2005]; N-((4-(difluoro(phosphono)methyl)phenyl)acetyl)-L-alpha-aspartyl-4-(difluoro(phosphono)methyl)-L-phenylalaninamide [Liang 2005]; N2-(2-((2-((N-((4-(difluoro(phosphono)methyl)phenyl)acetyl)-L-alpha-aspartyl-4-(difluoro(phosphono)methyl)-L-phenylalanyl)amino)ethyl)disulfanyl)ethyl)-D-arginyl-D-arginyl-D-arginyl-D-arginyl-D-arginyl-D-arginyl-D-arginyl-D-argininamide (in presence of 5-50 nM, 11-35% decrease in cell spreading, 24% decrease in number of migratory cells, dose-dependent increase in Y527 phosphorylation of Src) [Liang 2005]; ((2-bromo-4-((((2E)-3-phenylprop-2-en-1-yl)sulfanyl)methyl)phenyl)carbonyl)phosphonate (50% inhibition at 810 nM for wild-type, at 1290 nM for mutant S295F) [Montalibet 2006]; ((2-bromo-4-(((4-chlorobenzyl)thio)methyl)phenyl)(difluoro)methyl)phosphonate (50% inhibition at 285 nM for wild-type, at 1644 nM for mutant S295F) [Montalibet 2006]; ((2-phenyl-2-(phenylcarbonyl)propane-1,3-diyl)bis(benzene-4,1-diyl(difluoromethanediyl)))bis(phosphonate) (50% inhibition at 82 nM for wild-type, at 399 nM for mutant S295F) [Montalibet 2006]
Inhibitors (-) in Homo sapiens: ((4-((((3'-(acetylsulfamoyl)biphenyl-4-yl)methyl)sulfanyl)methyl)-2-bromophenyl)(difluoro)methyl)phosphonate (50% inhibition at 2.2 nM for wild-type, at 11 nM for mutant S295F) [Montalibet 2006]; ((4-((4E)-2-(1,3-benzothiazol-2-yl)-2-(1H-benzotriazol-1-yl)-5-phenylpent-4-en-1-yl)phenyl)(difluoro)methyl)phosphonate (50% inhibition at 47 nM for wild-type, at 260 nM for mutant S295F) [Montalibet 2006]; ((4-((4E)-2-(1,3-benzothiazol-2-yl)-2-(1H-benzotriazol-1-yl)-5-phenylpent-4-en-1-yl)phenyl)(fluoro)methyl)phosphonate (50% inhibition at 570 nM for wild-type, at 830 nM for mutant S295F) [Montalibet 2006]; (4-((4E)-2-(1,3-benzothiazol-2-yl)-2-(1H-benzotriazol-1-yl)-5-phenylpent-4-en-1-yl)benzyl)phosphonate (50% inhibition at 3260 nM for wild-type, at 5030 nM for mutant S295F) [Montalibet 2006]; 7-bromo-6-difluoromethylphosphonate 3-naphthalenenitrile (50% inhibition at 230 nM for wild-type, at 886 nM for mutant S295F) [Montalibet 2006]; BzN-EJJ-amide (50% inhibition at 3.7 nM for wild-type, at 18 nM for mutant S295F) [Montalibet 2006]; ((4-((4E)-2-(1H-benzotriazol-1-yl)-2,5-diphenylpent-4-en-1-yl)phenyl)(difluoro)methyl)phosphonic acid (50% inhibition at 109 nM for isoform PTP-1B, at 95 nM for isoform TCPTP) [Asante-Appiah 2006]; (difluoro(4-((4E)-2-((4-fluorophenyl)carbonyl)-2-(4-(3-methyl-1,2,4-oxadiazol-5-yl)phenyl)-5-phenylpent-4-en-1-yl)phenyl)methyl)phosphonic acid (50% inhibition at 163 nM for PTP-1B wild-type, at 1903 nM for PTP-1B mutant L119V, and at 1600 nM for isoform TCPTP wild-type and 138 nM for TCPTP mutant V121L) [Asante-Appiah 2006]; 4-((3E)-1-(1H-benzotriazol-1-yl)-1-(4-(difluoro(phosphono)methyl)benzyl)-4-phenylbut-3-en-1-yl)benzoic acid (50% inhibition at 39 nM for wild-type PTP-1B, at 39 nM for mutant V113I, at 45 nM for mutant M114V, at 29 nM for mutant V113I/M114V, at 32 nM for mutant G117E, at 142 nM for mutant L119V, and at 87 nM for isoform TCPTP wild-type and 24 nM for isoform TCPTP mutant V121L) [Asante-Appiah 2006]; BzN-EJJ-amide (50% inhibition at 8nM for wild-type PTP-1B, at 14 nM for PTP-1B mutant V113I, at 7 nM for mutant M114V, at 7 nM for mutant V113I/M114V, at 11 nM for mutant G117E, at 12 nM for mutant L119V) [Asante-Appiah 2006]; 3-((3,5-dibromo-4-hydroxyphenyl)carbonyl)-2-ethyl-N-(4-(1,3-thiazol-2-ylsulfamoyl)phenyl)-1-benzofuran-6-sulfonamide (50% inhibition of PTP1B at 0.008 mM, noncompetitive noncompetitive allosteric inhibitor, prevents formation of the active form of the enzyme by blocking the mobility of the catalytic loop) [Wiesmann 2004]
Inhibitors (-) in Homo sapiens: 3-((3,5-dibromo-4-hydroxyphenyl)carbonyl)-2-ethyl-N-(4-sulfamoylphenyl)-1-benzofuran-6-sulfonamide (50% inhibition of PTP1B at 0.022 mM, noncompetitive allosteric inhibitor, prevents formation of the active form of the enzyme by blocking the mobility of the catalytic loop) [Wiesmann 2004]; 3-(3,5-dibromo-4-hydroxybenzoyl)-2-ethyl-N,N-dimethyl-1-benzofuran-6-sulfonamide (50% inhibition of PTP1B at 0.35 mM) [Wiesmann 2004]; 2alpha,3alpha,19alpha,23-tetrahydroxyurs-12-en-28-oic acid (50% inhibition at 0.0421 mM) [Na 2006b]; corosolic acid (50% inhibition at 0.0072mM, mixed-type inhibition) [Na 2006b]; ursolic acid (50% inhibition at 0.0038 mM, competitive inhibition) [Na 2006b]; 2-(2,5-dimethyl-1H-pyrrol-1-yl)-5-hydroxybenzoic acid (36% residual activity at 0.1 mM; 3% residual activity at 0.1 mM; 7% residual activity at 0.1 mM; 9% residual activity at 0.1 mM) [Eswaran 2006b]; 2-chloro-4-(2,5-dimethyl-1H-pyrrol-1-yl) benzoic acid (36% residual activity at 0.1 mM; 46% residual activity at 0.1 mM; 95% residual activity at 0.1 mM; 98% residual activity at 0.1 mM) [Eswaran 2006b]; 2-chloro-5-(2,5-dimethyl-1H-pyrrol-1-yl) benzoic acid (37% residual activity at 0.1 mM; 77% residual activity at 0.1 mM; 88% residual activity at 0.1 mM; 91% residual activity at 0.1 mM) [Eswaran 2006b]; 3-(2,5-dimethyl-1H-pyrrol-1-yl)-4-hydroxybenzoic acid (20% residual activity at 0.1 mM; 3% residual activity at 0.1 mM; 52% residual activity at 0.1 mM; 7% residual activity at 0.1 mM) [Eswaran 2006b]; 3a,4,5,9b-tetrahydro-3H-cyclopenta[c]quinoline-4,6-dicarboxylic acid (25% residual activity at 0.1 mM; 39% residual activity at 0.1 mM; 65% residual activity at 0.1 mM; 73% residual activity at 0.1 mM) [Eswaran 2006b]; 3a,4,5,9b-tetrahydro-3H-cyclopenta[c]quinoline-4,8-dicarboxylic acid (30% residual activity at 0.1 mM; 53% residual activity at 0.1 mM; 63% residual activity at 0.1 mM; 79% residual activity at 0.1 mM) [Eswaran 2006b]; 3a,4,5,9b-tetrahydro-3H-cyclopenta[c]quinoline-4-carboxylic acid (23% residual activity at 0.1 mM; 75% residual activity at 0.1 mM; 80% residual activity at 0.1 mM; 9% residual activity at 0.1 mM) [Eswaran 2006b]; 4-(2,5-dimethyl-1H-pyrrol-1-yl) benzoic acid (63% residual activity at 0.1 mM; 6% residual activity at 0.1 mM; 88% residual activity at 0.1 mM; 9% residual activity at 0.1 mM) [Eswaran 2006b]; 4-(2,5-dimethyl-1H-pyrrol-1-yl)-3-hydroxybenzoic acid (21% residual activity at 0.1 mM; 67% residual activity at 0.1 mM; 72% residual activity at 0.1 mM; 9% residual activity at 0.1 mM) [Eswaran 2006b]

References:
[Boivin 1986] Boivin, P.; Galand, C. The human red cell acid phosphatase is a phosphotyrosine protein phosphatase which dephosphorylates the membrane protein band 3 (1986), Biochem. Biophys. Res. Commun., 134, 557-564.
[Roome 1988] Roome, J.; O'Hare, T.; Pilch, P.F.; Brautigan, D.L. Protein phosphotyrosine phosphatase purified from the particulate fraction of human placenta dephosphorylates insulin and growth-factor receptors (1988), Biochem. J., 256, 493-500.
[Tonks 1988a] Tonks, N.K.; Diltz, C.D.; Fischer, E.H. Characterization of the major protein-tyrosine-phosphatases of human placenta (1988), J. Biol. Chem., 263, 6731-6737.
[Waheed 1988] Waheed, A.; Laidler, P.M.; Wo, Y.Y.P.; Van Etten, R.L. Purification and physicochemical characterization of a human placental acid phosphatase possessing phosphotyrosyl protein phosphatase activity (1988), Biochemistry, 27, 4265-4273.
[Clari 1986] Clari, G.; Brunati, A.M.; Moret, V. Partial purification and characterization of phosphotyrosyl-protein phosphatase(s) from human erythrocyte cytosol (1986), Biochem. Biophys. Res. Commun., 137, 566-572.
[Zhao 1994] Zhao, Z.; Laroque, R.; Ho, W.T.; Fischer, E.H.; Shen, S.H. Purification and characterization of PTP2C, a widely distributed protein tyrosine phosphatase containing two SH2 domains (1994), J. Biol. Chem., 269, 8780-8785.
[Brautigan 1981] Brautigan, D.L.; Bornstein, P.; Gallis, B. Phosphotyrosyl-protein phosphatase. Specific inhibition by Zn (1981), J. Biol. Chem., 256, 6519-6522.
[Foulkes 1983] Foulkes, J.G. Phosphotyrosyl-protein phosphatases (1983), Curr. Top. Microbiol. Immunol., 107, 163-180.
[Lau 1989] Lau, K.H.W.; Farley, J.R.; Baylink, D.J. Phosphotyrosyl protein phosphatases (1989), Biochem. J., 257, 23-36.
[Cui 1996] Cui, L.; Yu, W.P.; DeAizpurua, H.J.; Schmidli, R.S.; Pallen, C.J. Cloning and characterization of islet cell antigen-related protein-tyrosine phosphatase (PTP), a novel receptor-like PTP and autoantigen in insulin-dependent diabetis (1996), J. Biol. Chem., 271, 24817-24823.
[Sorio 1995] Sorio, C.; Mendrola, J.; Lou, Z.; LaForgia, S.; Croce, C.M.; Huebner, K. Characterization of the receptor protein tyrosine phosphatase gene product PTPgamma: binding and activation by triphosphorylated nucleotides (1995), Cancer Res., 55, 4855-4864.
[Dechert 1984] Dechert, U.; Adam, M.; Harder, K.W.; Clark-Lewis, I.; Jirik, F. Characterization of protein tyrosine phosphatase SH-PTP2. Study of phosphopeptide substrates and possible regulatory role of SH2 domains (1984), J. Biol. Chem., 269, 5602-5611.
[Hoppe 1994] Hoppe, E.; Berne, P.F.; Stock, D.; Rasmussen, J.S.; Moller, N.P.H. Expression, purification and crystallization of human phosphotyrosine phosphatase 1B (1994), Eur. J. Biochem., 223, 1069-1077.
[Harder 1994] Harder, K.W.; Owen, P.; Wong, L.K.H.; Aebersold, R.; Clark-Lewis, I.; Jirik, F.R. Characterization and kinetic analysis of the intracellular domain of human protein tyrosine phosphatase beta (HPTPbeta) using synthetic phosphopeptides (1994), Biochem. J., 298, 395-401.
[Daum 1991] Daum, G.; Zander, N.F.; Morse, B.; Hurwitz, D.; Schlessinger, J.; Fischer, E.H. Characterization of a human recombinant receptor-like protein tyrosine phosphatase (1991), J. Biol. Chem., 266, 12211-12215.
[Tonks 1990] Tonks, N.K.; Diltz, C.D.; Fischer, E.H. CD45, an integral membrane protein tyrosine phosphatase. Characterization of enzyme activity (1990), J. Biol. Chem., 256, 10674-10680.
[Romsicki 2003a] Romsicki, Y.; Kennedy, B.P.; Asante-Appiah, E. Purification and characterization of T cell protein tyrosine phosphatase reveals significant functional homology to protein tyrosine phosphatase-1B (2003), Arch. Biochem. Biophys., 414, 40-50.
[Pedersen 2004] Pedersen, A.K.; Guo, X.L.; Moller, K.B.; Peters, G.H.; Andersen, H.S.; Kastrup, J.S.; Mortensen, S.B.; Iversen, L.F.; Zhang, Z.Y.; Moller, N.P.H. Residue 182 influences the second step of protein-tyrosine phosphatase-mediated catalysis (2004), Biochem. J., 378, 421-433.
[Raugei 2002] Raugei, G.; Ramponi, G.; Chiarugi, P. Low molecular weight protein tyrosine phosphatases: small, but smart (2002), Cell. Mol. Life Sci., 59, 941-949.
[Zhang 2001] Zhang, Z.Y. Protein tyrosine phosphatases: prospects for therapeutics (2001), Curr. Opin. Chem. Biol., 5, 416-423.
[Peters 2000] Peters, G.H.; Iversen, L.F.; Branner, S.; Andersen, H.S.; Mortensen, S.B.; Olsen, O.H.; Moller, K.B.; Moller, N.P.H. Residue 259 is a key determinant of substrate specificity of protein-tyrosine phosphatases 1B and alpha (2000), J. Biol. Chem., 275, 18201-18209.
[Qi 2002] Qi, Y.; Zhao, R.; Cao, H.; Sui, X.; Krantz, S.B.; Zhao, Z.J. Purification and characterization of protein tyrosine phosphatase PTP-MEG2 (2002), J. Cell. Biochem., 86, 79-89.
[Welte 2005] Welte, S.; Baringhaus, K.H.; Schmider, W.; Mueller, G.; Petry, S.; Tennagels, N. 6,8-Difluoro-4-methylumbiliferyl phosphate: a fluorogenic substrate for protein tyrosine phosphatases (2005), Anal. Biochem., 338, 32-38.
[Park 2004] Park, J.; Pei, D. Trans-b-nitrostyrene derivatives as slow-binding inhibitors of protein tyrosine phosphatases (2004), Biochemistry, 43, 15014-15021.
[Lee 2006] Lee, H.; Xie, L.; Luo, Y.; Lee, S.Y.; Lawrence, D.S.; Wang, X.B.; Sotgia, F.; Lisanti, M.P.; Zhang, Z.Y. Identification of phosphocaveolin-1 as a novel protein tyrosine phosphatase 1B substrate (2006), Biochemistry, 45, 234-240.
[Shim 2005] Shim, Y.S.; Kim, K.C.; Lee, K.A.; Shrestha, S.; Lee, K.H.; Kim, C.K.; Cho, H. Formylchromone derivatives as irreversible and selective inhibitors of human protein tyrosine phosphatase 1B. Kinetic and modeling studies (2005), Bioorg. Med. Chem., 13, 1325-1332.
[Moretto 2006] Moretto, A.F.; Kirincich, S.J.; Xu, W.X.; Smith, M.J.; Wan, Z.K.; Wilson, D.P.; Follows, B.C.; Binnun, E.; Joseph-McCarthy, D.; Foreman, K.; Erbe, D.V.; Zhang, Y.L.; Tam, S.K.; Tam, S.Y.; Lee, J. Bicyclic and tricyclic thiophenes as protein tyrosine phosphatase 1B inhibitors (2006), Bioorg. Med. Chem., 14, 2162-2177.
[Na 2006a] Na, M.; Oh, W.K.; Kim, Y.H.; Cai, X.F.; Kim, S.; Kim, B.Y.; Ahn, J.S. Inhibition of protein tyrosine phosphatase 1B by diterpenoids isolated from Acanthopanax koreanum (2006), Bioorg. Med. Chem. Lett., 16, 3061-3064.
[McCain 2004] McCain, D.F.; Wu, L.; Nickel, P.; Kassack, M.U.; Kreimeyer, A.; Gagliardi, A.; Collins, D.C.; Zhang, Z.Y. Suramin derivatives as inhibitors and activators of protein-tyrosine phosphatases (2004), J. Biol. Chem., 279, 14713-14725.
[Lund 2004] Lund, I.K.; Andersen, H.S.; Iversen, L.F.; Olsen, O.H.; Moller, K.B.; Pedersen, A.K.; Ge, Y.; Holsworth, D.D.; Newman, M.J.; Axe, F.U.; Moller, N.P. Structure-based design of selective and potent inhibitors of protein-tyrosine phosphatase beta (2004), J. Biol. Chem., 279, 24226-24235.
[Lin 2004] Lin, S.Y.; Raval, S.; Zhang, Z.; Deverill, M.; Siminovitch, K.A.; Branch, D.R.; Haimovich, B. The protein-tyrosine phosphatase SHP-1 regulates the phosphorylation of alpha-actinin (2004), J. Biol. Chem., 279, 25755-25764.
[Liang 2005] Liang, F.; Lee, S.Y.; Liang, J.; Lawrence, D.S.; Zhang, Z.Y. The role of protein-tyrosine phosphatase 1B in integrin signaling (2005), J. Biol. Chem., 280, 24857-24863.
[Montalibet 2006] Montalibet, J.; Skorey, K.; McKay, D.; Scapin, G.; Asante-Appiah, E.; Kennedy, B.P. Residues distant from the active site influence protein-tyrosine phosphatase 1B inhibitor binding (2006), J. Biol. Chem., 281, 5258-5266.
[Asante-Appiah 2006] Asante-Appiah, E.; Patel, S.; Desponts, C.; Taylor, J.M.; Lau, C.; Dufresne, C.; Therien, M.; Friesen, R.; Becker, J.W.; Leblanc, Y.; Kennedy, B.P.; Scapin, G. Conformation-assisted inhibition of protein-tyrosine phosphatase-1B elicits inhibitor selectivity over T-cell protein-tyrosine phosphatase (2006), J. Biol. Chem., 281, 8010-8015.
[Wiesmann 2004] Wiesmann, C.; Barr, K.J.; Kung, J.; Zhu, J.; Erlanson, D.A.; Shen, W.; Fahr, B.J.; Zhong, M.; Taylor, L.; Randal, M.; McDowell, R.S.; Hansen, S.K. Allosteric inhibition of protein tyrosine phosphatase 1B (2004), Nat. Struct. Mol. Biol., 11, 730-737.
[Na 2006b] Na, M.; Oh, W.K.; Kim, Y.H.; Cai, X.F.; Kim, S.; Kim, B.Y.; Ahn, J.S. Na, M.; Yang, S.; He, L.; Oh, H.; Kim, B.S.; Oh, W.K.; Kim, B.Y.; Ahn, J.S.: Inhibition of protein tyrosine phosphatase 1B by ursane-type triterpenes isolated from Symplocos paniculata (2006), Planta Med., 72, 261-263.
[Eswaran 2006b] Eswaran, J.; von Kries, J.P.; Marsden, B.; Longman, E.; Debreczeni, J.E.; Ugochukwu, E.; Turnbull, A.; Lee, W.H.; Knapp, S.; Barr, A.J. Crystal structures and inhibitor identification for PTPN5, PTPRR and PTPN7: a family of human MAPK-specific protein tyrosine phosphatases (2006), Biochem. J., 395, 483-491.